Complex: GUCY1A2-GUCY1B1 complex
Species: Homo sapiens
Database: CORUM
Description: Two soluble guanylyl cyclase (sGC) complexes were found in mammals. The GUCY1A3-GUCY1B3 complex exhibits higher guanylyl cyclase activity than the GUCY1A2-GUCY1B3 complex (PMID: 1683630).
Synonyms: Guanylyl cyclase, soluble (GUCY1A2, GUCY1B3)
Functions: protein binding; cytoplasm; cyclic nucleotide metabolic process
Drugs: NO (nitric oxide) binds to sGC, which is a heterodimeric enzyme consisting of an alpha and beta subunit carrying an N-heme-NO binding domain. The major isoforms are sGCalpha1beta1 and sGCalpha2beta1 encoded by GUCY1A1, GUCY1B1, and GUCY1A2, respectively. NO-dependent sGC stimulation triggers formation of cGMP, which is the cellular second messenger. sGC is therefore a key signal transducer of NO-mediated organ effects (PMID: 37023747). The expression of human alpha/beta heterodimeric sGC is stimulated by the nitrovasodilator sodium nitroprusside (PMID: 9742212). Activation of sGC by treatment with bradykinin or sodium nitroprusside (SNP) is impaired in MCF-7 and MDA-MB-231 breast cancer cells as compared to normal breast epithelial 184A1 cells (PMID: 25928539).
Cell line: in vitro
Purification: cosedimentation in solution
Reference: PMID 1683630

Subunits (2):
- GUCY1A2 (guanylate cyclase 1 soluble subunit alpha 2): Guanylate cyclase soluble subunit alpha-2
- GUCY1B1 (guanylate cyclase 1 soluble subunit beta 1): Guanylate cyclase soluble subunit beta-1
